Source: MetaCyc pathway diagram

Processes:
1. 3 S0 + 3 H2O => 2 hydrogen sulfide + 2 H+ + sulfite
2. thiosulfate + 2 a thiol => sulfite + H+ + a disulfide + hydrogen sulfide
   catalysed by: thiosulfate—thiol sulfurtransferase [mitochondrial matrix]
3. sulfite + H2O + 2 an oxidized c-type cytochrome => sulfate + 2 a reduced c-type cytochrome + 2 H+
   catalysed by: sulfite dehydrogenase [plasma membrane]; sulfite dehydrogenase (sulfite dehydrogenase β subunit, sulfite dehydrogenase α subunit, sulfite dehydrogenase γ subunit) (inhibited by N-ethylmaleimide, iodoacetate, arsenite, Hg2+); sulfite dehydrogenase (SorA, SorB) (needs or is activated by heme d, Mo2+, heme b) (inhibited by sulfate); sulfite dehydrogenase (needs or is activated by heme c, heme b, Mo2+) (inhibited by sulfate, phosphate, chloride); sulfite dehydrogenase
4. sulfate + H+ + ATP <=> diphosphate + APS
   catalysed by: sulfate adenylyltransferase (CysD, CysN); 3'-phosphoadenosine 5'-phosphosulfate synthase 1; sulfate adenylyltransferase; 3'-phosphoadenosine 5'-phosphosulfate synthase 2; ATP sulfurylase [chloroplast]; Sat; APS3; assimilatory sulfate adenylyltransferase (CysD, CysN); Met3 (needs or is activated by Mg2+) (inhibited by AMP, APS, hydrogen sulfide); APS4
5. APS + A(H2) <=> 2 H+ + sulfite + A + AMP
   catalysed by: adenylylsulfate reductase; adenylylsulfate reductase (adenylylsulfate reductase β subunit, adenylylsulfate reductase α subunit, adenylylsulfate reductase α subunit); APS reductase (AprA, AprB); dissimilatory adenylyl-sulfate reductase (AprB, AprM, AprA); adenylylsulfate reductase (adenylylsulfate reductase β subunit, adenylylsulfate reductase α subunit); adenylylsulfate reductase (AprA, AprB)

Pathway name: superpathway of sulfur metabolism (Desulfocapsa sulfoexigens)

Identifier: PWY-5308
